MNXR160224: Phosphatidate phosphatase

Reaction: 1,2-diacyl-sn-glycerol 3-phosphate (MRSA) + phosphate = Phosphatidic acid + H2O
Not balanced or not checked.
Compounds:
- 1,2-diacyl-sn-glycerol 3-phosphate (MRSA) (MNXM1092762; biggM:dag_MRSA)
- phosphate (MNXM9; chebi:43474), HO4P, charge -2, SMILES [H]OP(=O)([O-])[O-]
- Phosphatidic acid (MNXM1094071; biggM:ptdoh_MRSA)
- H2O (WATER; mnx:WATER), H2O, charge 0, SMILES [H]O[H]

The same reaction in each source database:
- BiGG PAP (Phosphatidate phosphatase): Phosphate + 1,2-diacyl-sn-glycerol 3-phosphate (MRSA) = H2O H2O + Phosphatidic acid
